MNXR119517: 4-guanidinobutyraldehyde dehydrogenase

Reaction: 4-guanidinobutanoate (MNXM1312) + a reduced two electron carrier (MNXM36) = 4-guanidinobutanal (MNXM1895) + Acceptor (MNXM8975) + H2O (WATER)
Not balanced or not checked.
EC numbers: 1.2.1

The same reaction in each source database:
- MetaCyc RXN-15646 (4-guanidinobutyraldehyde dehydrogenase): 4-guanidinobutyraldehyde + an oxidized electron carrier + H2O => 4-guanidinobutanoate + a reduced two electron carrier + H+
- ModelSEED rxn47250 (4-guanidinobutyraldehyde dehydrogenase): H2O + 4-Guanidinobutanal + Acceptor = H+ + 4-Guanidinobutanoate + Donor-H2
